Organism: Homo sapiens
Type: enzyme
Location: Cytoplasmic
General function: Involved in allantoicase activity
Specific function: The function of this enzyme is unclear as allantoicase activity is not known to exist in mammals.
Domains: Allantoicase (PF03561)

## Reactions
reaction R02422 (experimental data)

## Associated metabolites
Allantoic acid; Urea; Water; (S)-Ureidoglycolic acid

## Pathways
Purine metabolism (map00230)

## Gene Ontology
Biological process: allantoin catabolic process
Function: allantoicase activity; hydrolase activity; hydrolase activity, acting on carbon-nitrogen (but not peptide) bonds; catalytic activity; hydrolase activity, acting on carbon-nitrogen (but not peptide) bonds, in linear amidines
Molecular function: allantoicase activity

## References
PMID 15815621, PMID 15489334, PMID 11054555, PMID 12036579

Protein: Probable allantoicase (gene ALLC, UniProt Q8N6M5, HMDBP09152, locus 2q35); also called Allantoate amidinohydrolase